estradiol sulfate
Rattus norvegicus, Comparative Toxicogenomics Database, MeSH C031555

Interactions in context:
- estradiol sulfate inhibits the reaction [SLC22A19 protein affects the transport of estrone sulfate] (PMID 16079298)
